MetaCyc pathway: glucosinolate biosynthesis from phenylalanine

15 reactions in ModelSEED biochemistry, ordered through shared intermediates.

1. rxn16423 | L-phenylalanine,NADPH:oxygen oxidoreductase (N-hydroxylating) | NADPH + O2 + L-Phenylalanine => H2O + NADP + N-Hydroxy-L-phenylalanine | EC 1.14.13.124
2. rxn16424 | N-hydroxy-L-phenylalanine,NADPH:oxygen oxidoreductase (N-hydroxylating) | NADPH + O2 + H+ + N-Hydroxy-L-phenylalanine => H2O + NADP + N,N-Dihydroxy-L-phenylalanine | EC 1.14.13.124
3. rxn22372 | L-phenylalanine,NADPH:oxygen oxidoreductase (N-hydroxylating) | H+ + N,N-Dihydroxy-L-phenylalanine => H2O + CO2 + N-Benzylformamide
4. rxn42286 | unnamed reaction | O2 + N-Benzylformamide + Reduced flavin <=> H2O + H+ + Flavin + 2-phenylacetonitrile oxide
5. rxn21793 | RXN-11412.c | NADPH + H+ + 2-phenylacetonitrile oxide => H2O + NADP + (Z)-Phenylacetaldehyde oxime | EC 1.-.-.-
6. rxn43930 | phenylalanine N-hydroxylase | O2 + L-Phenylalanine + Reduced flavin <=> H2O + 2 H+ + Flavin + N-Hydroxy-L-phenylalanine
7. rxn40967 | phenylalanine N-hydroxylase | O2 + N-Hydroxy-L-phenylalanine + Reduced flavin <=> H2O + H+ + Flavin + N,N-Dihydroxy-L-phenylalanine
8. rxn02299 | UDPglucose:thiohydroximate S-beta-D-glucosyltransferase | UDP-glucose + Phenylthioacetohydroximate <=> UDP + Desulfoglucotropeolin | EC 2.4.1.195
9. rxn02300 | 3'-Phosphoadenylylsulfate:desulfoglucosinolate sulfotransferase | 3-phosphoadenylylsulfate + Desulfoglucotropeolin <=> Adenosine 3-5-bisphosphate + H+ + Glucotropeolin | EC 2.8.2.24
10. rxn14068 | S-(phenylacetothiohydroximoyl)-L-cysteine phenylacetothiohydroximate-lyase (deaminating; pyruvate-forming) | H2O + S-(Phenylacetothiohydroximoyl)-L-cysteine => NH3 + Pyruvate + H+ + Phenylthioacetohydroximate | EC 4.4.1.-
11. rxn17554 | UDP-glucose:N-hydroxy-2-phenylethanethioamide S-beta-D-glucosyltransferase | Phenylthioacetohydroximate + UDP-GLUCOSE <=> UDP + Desulfoglucotropeolin | EC 2.4.1.195
12. rxn21809 | RXN-11420.c | GSH + 2-phenylacetonitrile oxide => H2O + S-[(Z)-Phenylacetohydroximoyl]-L-glutathione
13. rxn21817 | RXN-11428.c | H2O + S-[(Z)-Phenylacetohydroximoyl]-L-glutathione <=> L-Glutamate + N-[(S-(Z)-phenylacetohydroximoyl)-L-cysteinyl]glycine | dG'0 -3.6 +/- 0.7 kcal/mol (eQuilibrator)
14. rxn21825 | RXN-11436.c | H2O + N-[(S-(Z)-phenylacetohydroximoyl)-L-cysteinyl]glycine <=> H+ + Phenylthioacetohydroximate + L-Serylglycine
15. rxn42261 | unnamed reaction | H2O + N-[(S-(Z)-phenylacetohydroximoyl)-L-cysteinyl]glycine <=> Glycine + S-(Phenylacetothiohydroximoyl)-L-cysteine | dG'0 -2.4 +/- 0.6 kcal/mol (eQuilibrator)

Classes: Glucosinolate Biosynthesis; Nitrogen-Containing Glucoside Biosynthesis; Nitrogen-Containing Secondary Compound Biosynthesis; Secondary Metabolite Biosynthesis